Organism: Homo sapiens
Source: CORUM
Cell line: HEK 293T cells
Purification: affinity chromatography technology
Reference: PMID 19376773

Subunits (2):
- GNB2 (G protein subunit beta 2): Guanine nucleotide-binding protein G(I)/G(S)/G(T) subunit beta-2
- GNG3 (G protein subunit gamma 3): Guanine nucleotide-binding protein G(I)/G(S)/G(O) subunit gamma-3

Complex: G protein beta-gamma dimer (GNB2, GNG3)
Synonyms: GNB2-GNG3 complex
Functions: signal transduction; regulation of G protein-coupled receptor signaling pathway
